RHEA:68996: gibberellin A9 + 2-oxoglutarate + O2 = gibberellin A4 + succinate + CO2

Participants:
- gibberellin A9 [gibberellin A9(1−)]: CHEBI:73255; formula C19H23O4, charge -1; SMILES C=C1C[C@]23C[C@H]1CC[C@H]2[C@@]12CCC[C@@](C)(C(=O)O1)[C@H]2[C@@H]3C(=O)[O-]
- 2-oxoglutarate [2-oxoglutarate(2−)]: CHEBI:16810; formula C5H4O5, charge -2; SMILES O=C([O-])CCC(=O)C(=O)[O-]
- O2 [dioxygen]: CHEBI:15379; formula O2, charge 0; SMILES O=O
- gibberellin A4 [gibberellin A4(1−)]: CHEBI:73251; formula C19H23O5, charge -1; SMILES C=C1C[C@]23C[C@H]1CC[C@H]2[C@@]12CC[C@H](O)[C@@](C)(C(=O)O1)[C@H]2[C@@H]3C(=O)[O-]
- succinate [succinate(2−)]: CHEBI:30031; formula C4H4O4, charge -2; SMILES O=C([O-])CCC(=O)[O-]
- CO2 [carbon dioxide]: CHEBI:16526; formula CO2, charge 0; SMILES O=C=O
Reaction SMILES (left to right): [H][C@]12CC[C@]3([H])[C@](CC1=C)(C2)[C@@H](C(=O)[O-])[C@@]1([H])[C@@]32CCC[C@@]1(C)C(=O)O2.O=C([O-])CCC(=O)C(=O)[O-].O=O>>[H][C@]12CC[C@]3([H])[C@](CC1=C)(C2)[C@@H](C(=O)[O-])[C@@]1([H])[C@@]32CC[C@H](O)[C@@]1(C)C(=O)O2.O=C([O-])CCC(=O)[O-].O=C=O
Status: approved, chemically balanced.
Cross-references: MetaCyc RXN1F-165; KEGG R06336

Enzymes curated in Swiss-Prot (1 proteins, 1 organisms):
- Arabidopsis thaliana (Mouse-ear cress): GA3OX1, Gibberellin 3-beta-dioxygenase 1 (Q39103; physiological direction left-to-right; experimental; PMID:9625708)

Literature: PMID:9625708
